PTC5 (SGD:S000005616)
GO-CAM causal activity model. Organism: Saccharomyces cerevisiae S288C.

Annotated activities:
- PTC5 acts causally upstream of or within biological_process [GO_REF:0000015]
- PTC5 has protein serine/threonine phosphatase activity; input GPD1; occurs in peroxisome [PMID 32398688]
- PTC5 has protein serine/threonine phosphatase activity [PMID 10580002]
Other statements:
- PTC5 (located in mitochondrial intermembrane space) [PMID 22984289]
- PTC5 (located in mitochondrion) [PMID 14576278]
- PTC5 (located in mitochondrion) [PMID 16643908]
- PTC5 (located in mitochondrion) [PMID 16823961]
- PTC5 (located in mitochondrion) [PMID 24769239]